# CDKN1B-reduced expression to p27-cell cycle G1/S
KEGG network element N00254, Homo sapiens
Type: Variant

## Definition
CDKN1B* // (CCNE+CDK2) -> RB1 // E2F

## Steps
Step 1: CDKN1B* has lost its interaction with (CCNE+CDK2) ((CCNE1, CCNE2)+CDK2).
Step 2: (CCNE+CDK2) acts upstream of RB1.
Step 3: RB1 has lost its interaction with E2F (E2F1, E2F2, E2F3).

## Variants
* 1027v2 (CDKN1B*)  CDKN1B reduced expression

## Genes
* CDKN1B; cyclin dependent kinase inhibitor 1B (GeneID 1027)
* CCNE1; cyclin E1 (GeneID 898)
* CCNE2; cyclin E2 (GeneID 9134)
* CDK2; cyclin dependent kinase 2 (GeneID 1017)
* RB1; RB transcriptional corepressor 1 (GeneID 5925)
* E2F1; E2F transcription factor 1 (GeneID 1869)
* E2F2; E2F transcription factor 2 (GeneID 1870)
* E2F3; E2F transcription factor 3 (GeneID 1871)

## Network maps
* Gastric cancer (nt06261)
* Cell cycle (cancer) (nt06230)

## Pathways
* Gastric cancer (hsa05226)

## Diseases
* Gastric cancer (H00018)

## References
* Kim DH et al. Reduced expression of the cell-cycle inhibitor p27Kip1 is associated with progression and lymph node metastasis of gastric carcinoma. Histopathology 36:245-51 (2000) doi:10.1046/j.1365-2559.2000.00842.x
